References for The Heterokaryon Incompatibility Prion/Amyloid Protein (HET-s) Family (TC 1.C.104)

Seuring, C., J. Greenwald, C. Wasmer, R. Wepf, S.J. Saupe, B.H. Meier, and R. Riek. (2012). The mechanism of toxicity in HET-S/HET-s prion incompatibility. PLoS Biol 10: e1001451.